PathWhiz transport with no transporter recorded (Arabidopsis thaliana)

L-Serine: Cytosol => Mitochondrion
(S)-3-methyl-2-oxopentanoate: Mitochondrial Matrix => Cytosol
Ketoleucine: Mitochondrial Inner Membrane => Cytosol
Acetaldehyde: Cytosol => Mitochondrion
α-Ketoisovaleric acid: Mitochondrial Matrix => Cytosol
Hydrogen Ion: Mitochondrial Inner Membrane => Mitochondrial Matrix
an L-1-Phosphatidylethanolamine: Endoplasmic Reticulum => Cytoplasm
Phosphatidyl-N-methylethanolamine: Cytoplasm => Endoplasmic Reticulum
Phosphatidyl-N-dimethylethanolamine: Cytoplasm => Endoplasmic Reticulum
Phosphatidylcholine: Endoplasmic Reticulum => Cytoplasm
PE(16:0/16:0): Endoplasmic Reticulum => Cytoplasm
PE-NMe(16:0/16:0): Cytoplasm => Endoplasmic Reticulum
PE-NMe2(16:0/16:0): Cytoplasm => Endoplasmic Reticulum
PC(16:0/16:0): Endoplasmic Reticulum => Cytoplasm
NFKB: Cytoplasm => Nucleus
Mitogen-activated protein kinase 8 without Magnesium: Cytoplasm => Nucleus
PE(16:0/18:0): Endoplasmic Reticulum => Cytoplasm
PE-NMe(16:0/18:0): Cytoplasm => Endoplasmic Reticulum
PE-NMe2(16:0/18:0): Cytoplasm => Endoplasmic Reticulum
PC(16:0/18:0): Endoplasmic Reticulum => Cytoplasm
PE(16:0/18:1(9Z)): Endoplasmic Reticulum => Cytoplasm
PE-NMe(16:0/18:1(9Z)): Cytoplasm => Endoplasmic Reticulum
PE-NMe2(16:0/18:1(9Z)): Cytoplasm => Endoplasmic Reticulum
PC(16:0/18:1(9Z)): Endoplasmic Reticulum => Cytoplasm
PE(16:0/18:1(11Z)): Endoplasmic Reticulum => Cytoplasm
PE-NMe(16:0/18:1(11Z)): Cytoplasm => Endoplasmic Reticulum
PE-NMe2(16:0/18:1(11Z)): Cytoplasm => Endoplasmic Reticulum
PC(16:0/18:1(11Z)): Endoplasmic Reticulum => Cytoplasm
PE(16:0/18:2(9Z,12Z)): Endoplasmic Reticulum => Cytoplasm
PE-NMe(16:0/18:2(9Z,12Z)): Cytoplasm => Endoplasmic Reticulum
PE-NMe2(16:0/18:2(9Z,12Z)): Cytoplasm => Endoplasmic Reticulum
PC(16:0/18:2(9Z,12Z)): Endoplasmic Reticulum => Cytoplasm
PE(16:0/18:3(6Z,9Z,12Z)): Endoplasmic Reticulum => Cytoplasm
PE-NMe(16:0/18:3(6Z,9Z,12Z)): Cytoplasm => Endoplasmic Reticulum
PE-NMe2(16:0/18:3(6Z,9Z,12Z)): Cytoplasm => Endoplasmic Reticulum
PC(16:0/18:3(6Z,9Z,12Z)): Endoplasmic Reticulum => Cytoplasm
PE(16:0/18:3(9Z,12Z,15Z)): Endoplasmic Reticulum => Cytoplasm
PE-NMe(16:0/18:3(9Z,12Z,15Z)): Cytoplasm => Endoplasmic Reticulum
PE-NMe2(16:0/18:3(9Z,12Z,15Z)): Cytoplasm => Endoplasmic Reticulum
PC(16:0/18:3(9Z,12Z,15Z)): Endoplasmic Reticulum => Cytoplasm
PE(16:0/20:0): Endoplasmic Reticulum => Cytoplasm
PE-NMe(16:0/20:0): Cytoplasm => Endoplasmic Reticulum
PE-NMe2(16:0/20:0): Cytoplasm => Endoplasmic Reticulum
PC(16:0/20:0): Endoplasmic Reticulum => Cytoplasm
PE(16:0/20:1(11Z)): Endoplasmic Reticulum => Cytoplasm
PE-NMe(16:0/20:1(11Z)): Cytoplasm => Endoplasmic Reticulum
PE-NMe2(16:0/20:1(11Z)): Cytoplasm => Endoplasmic Reticulum
PC(16:0/20:1(11Z)): Endoplasmic Reticulum => Cytoplasm
PE(16:0/20:1(13Z)): Endoplasmic Reticulum => Cytoplasm
PE-NMe(16:0/20:1(13Z)): Cytoplasm => Endoplasmic Reticulum
PE-NMe2(16:0/20:1(13Z)): Cytoplasm => Endoplasmic Reticulum
PC(16:0/20:1(13Z)): Endoplasmic Reticulum => Cytoplasm
PE(16:0/22:0): Endoplasmic Reticulum => Cytoplasm
PE-NMe(16:0/22:0): Cytoplasm => Endoplasmic Reticulum
PE-NMe2(16:0/22:0): Cytoplasm => Endoplasmic Reticulum
PC(16:0/22:0): Endoplasmic Reticulum => Cytoplasm
PE(16:0/22:1(13Z)): Endoplasmic Reticulum => Cytoplasm
PE-NMe(16:0/22:1(13Z)): Cytoplasm => Endoplasmic Reticulum
PE-NMe2(16:0/22:1(13Z)): Cytoplasm => Endoplasmic Reticulum
PC(16:0/22:1(13Z)): Endoplasmic Reticulum => Cytoplasm
PE(18:0/18:0): Endoplasmic Reticulum => Cytoplasm
PE-NMe(18:0/18:0): Cytoplasm => Endoplasmic Reticulum
PE-NMe2(18:0/18:0): Cytoplasm => Endoplasmic Reticulum
PC(18:0/18:0): Endoplasmic Reticulum => Cytoplasm
PE(18:0/18:1(9Z)): Endoplasmic Reticulum => Cytoplasm
PE-NMe(18:0/18:1(9Z)): Cytoplasm => Endoplasmic Reticulum
PE-NMe2(18:0/18:1(9Z)): Cytoplasm => Endoplasmic Reticulum
PC(18:0/18:1(9Z)): Endoplasmic Reticulum => Cytoplasm
PE(18:0/18:1(11Z)): Endoplasmic Reticulum => Cytoplasm
PE-NMe(18:0/18:1(11Z)): Cytoplasm => Endoplasmic Reticulum
PE-NMe2(18:0/18:1(11Z)): Cytoplasm => Endoplasmic Reticulum
PC(18:0/18:1(11Z)): Endoplasmic Reticulum => Cytoplasm
PE(18:0/18:2(9Z,12Z)): Endoplasmic Reticulum => Cytoplasm
PE-NMe(18:0/18:2(9Z,12Z)): Cytoplasm => Endoplasmic Reticulum
PE-NMe2(18:0/18:2(9Z,12Z)): Cytoplasm => Endoplasmic Reticulum
PC(18:0/18:2(9Z,12Z)): Endoplasmic Reticulum => Cytoplasm
PE(18:0/18:3(6Z,9Z,12Z)): Endoplasmic Reticulum => Cytoplasm
PE-NMe(18:0/18:3(6Z,9Z,12Z)): Cytoplasm => Endoplasmic Reticulum
PE-NMe2(18:0/18:3(6Z,9Z,12Z)): Cytoplasm => Endoplasmic Reticulum
PC(18:0/18:3(6Z,9Z,12Z)): Endoplasmic Reticulum => Cytoplasm
PE(18:0/18:3(9Z,12Z,15Z)): Endoplasmic Reticulum => Cytoplasm
PE-NMe(18:0/18:3(9Z,12Z,15Z)): Cytoplasm => Endoplasmic Reticulum
PE-NMe2(18:0/18:3(9Z,12Z,15Z)): Cytoplasm => Endoplasmic Reticulum
PC(18:0/18:3(9Z,12Z,15Z)): Endoplasmic Reticulum => Cytoplasm
PE(18:0/20:0): Endoplasmic Reticulum => Cytoplasm
PE-NMe(18:0/20:0): Cytoplasm => Endoplasmic Reticulum
PE-NMe2(18:0/20:0): Cytoplasm => Endoplasmic Reticulum
PC(18:0/20:0): Endoplasmic Reticulum => Cytoplasm
PE(18:0/20:1(11Z)): Endoplasmic Reticulum => Cytoplasm
PE-NMe(18:0/20:1(11Z)): Cytoplasm => Endoplasmic Reticulum
PE-NMe2(18:0/20:1(11Z)): Cytoplasm => Endoplasmic Reticulum
PC(18:0/20:1(11Z)): Endoplasmic Reticulum => Cytoplasm
PE(18:0/20:1(13Z)): Endoplasmic Reticulum => Cytoplasm
PE-NMe(18:0/20:1(13Z)): Cytoplasm => Endoplasmic Reticulum
PE-NMe2(18:0/20:1(13Z)): Cytoplasm => Endoplasmic Reticulum
PC(18:0/20:1(13Z)): Endoplasmic Reticulum => Cytoplasm
PE(18:0/22:0): Endoplasmic Reticulum => Cytoplasm
PE-NMe(18:0/22:0): Cytoplasm => Endoplasmic Reticulum
PE-NMe2(18:0/22:0): Cytoplasm => Endoplasmic Reticulum
PC(18:0/22:0): Endoplasmic Reticulum => Cytoplasm
PE(18:0/22:1(13Z)): Endoplasmic Reticulum => Cytoplasm
PE-NMe(18:0/22:1(13Z)): Cytoplasm => Endoplasmic Reticulum
PE-NMe2(18:0/22:1(13Z)): Cytoplasm => Endoplasmic Reticulum
PC(18:0/22:1(13Z)): Endoplasmic Reticulum => Cytoplasm
PE(18:1(9Z)/18:1(9Z)): Endoplasmic Reticulum => Cytoplasm
PE-NMe(18:1(9Z)/18:1(9Z)): Cytoplasm => Endoplasmic Reticulum
PE-NMe2(18:1(9Z)/18:1(9Z)): Cytoplasm => Endoplasmic Reticulum
PC(18:1(9Z)/18:1(9Z)): Endoplasmic Reticulum => Cytoplasm
PE(18:1(9Z)/18:1(11Z)): Endoplasmic Reticulum => Cytoplasm
PE-NMe(18:1(9Z)/18:1(11Z)): Cytoplasm => Endoplasmic Reticulum
PE-NMe2(18:1(9Z)/18:1(11Z)): Cytoplasm => Endoplasmic Reticulum
PC(18:1(9Z)/18:1(11Z)): Endoplasmic Reticulum => Cytoplasm
PE(18:1(9Z)/18:2(9Z,12Z)): Endoplasmic Reticulum => Cytoplasm
PE-NMe(18:1(9Z)/18:2(9Z,12Z)): Cytoplasm => Endoplasmic Reticulum
PE-NMe2(18:1(9Z)/18:2(9Z,12Z)): Cytoplasm => Endoplasmic Reticulum
PC(18:1(9Z)/18:2(9Z,12Z)): Endoplasmic Reticulum => Cytoplasm
PE(18:1(9Z)/18:3(6Z,9Z,12Z)): Endoplasmic Reticulum => Cytoplasm
PE-NMe(18:1(9Z)/18:3(6Z,9Z,12Z)): Cytoplasm => Endoplasmic Reticulum
PE-NMe2(18:1(9Z)/18:3(6Z,9Z,12Z)): Cytoplasm => Endoplasmic Reticulum
PC(18:1(9Z)/18:3(6Z,9Z,12Z)): Endoplasmic Reticulum => Cytoplasm
PE(18:1(9Z)/18:3(9Z,12Z,15Z)): Endoplasmic Reticulum => Cytoplasm
PE-NMe(18:1(9Z)/18:3(9Z,12Z,15Z)): Cytoplasm => Endoplasmic Reticulum
PE-NMe2(18:1(9Z)/18:3(9Z,12Z,15Z)): Cytoplasm => Endoplasmic Reticulum
PC(18:1(9Z)/18:3(9Z,12Z,15Z)): Endoplasmic Reticulum => Cytoplasm
PE(18:1(9Z)/20:0): Endoplasmic Reticulum => Cytoplasm
PE-NMe(18:1(9Z)/20:0): Cytoplasm => Endoplasmic Reticulum
PE-NMe2(18:1(9Z)/20:0): Cytoplasm => Endoplasmic Reticulum
PC(18:1(9Z)/20:0): Endoplasmic Reticulum => Cytoplasm
PE(18:1(9Z)/20:1(11Z)): Endoplasmic Reticulum => Cytoplasm
PE-NMe(18:1(9Z)/20:1(11Z)): Cytoplasm => Endoplasmic Reticulum
PE-NMe2(18:1(9Z)/20:1(11Z)): Cytoplasm => Endoplasmic Reticulum
PC(18:1(9Z)/20:1(11Z)): Endoplasmic Reticulum => Cytoplasm
PE(18:1(9Z)/20:1(13Z)): Endoplasmic Reticulum => Cytoplasm
PE-NMe(18:1(9Z)/20:1(13Z)): Cytoplasm => Endoplasmic Reticulum
PE-NMe2(18:1(9Z)/20:1(13Z)): Cytoplasm => Endoplasmic Reticulum
PC(18:1(9Z)/20:1(13Z)): Endoplasmic Reticulum => Cytoplasm
PE(18:1(9Z)/22:0): Endoplasmic Reticulum => Cytoplasm
PE-NMe(18:1(9Z)/22:0): Cytoplasm => Endoplasmic Reticulum